Reaction: L-Phenylalanine + O2 + 6-Methyltetrahydropterin <-> H2O + L-Tyrosine + 6-Methyldihydropterin (SABIO-RK)

Homo sapiens: phenylalanine 4-monooxygenase (EC 1.14.16.1).
  O2 + L-Phenylalanine + 6-Methyltetrahydropterin => L-Tyrosine + 6-Methyldihydropterin + H2O; recombinant; pH 7, 25 °C; concentration(6-Methyltetrahydropterin) 0 to 0.0005 M, Km(L-Phenylalanine) 0.000393 ± 3.7e-05 M, Km(6-Methyltetrahydropterin) 9e-05 ± 1.3e-05 M, concentration(L-Phenylalanine) 0 to 0.001 M, concentration(Fe2+) 0.0001 M, concentration(unknown compound) 0.02 mg/ml
  6-Methyltetrahydropterin + L-Phenylalanine + O2 => L-Tyrosine + 6-Methyldihydropterin + H2O; rate law Michaelis-Menten; recombinant; pH 7, 25 °C; concentration(6-Methyltetrahydropterin) 0.00035 to 0.0005 M, Vmax 6.583 ± 0.25 s^-1, Km(L-Phenylalanine) 0.000329 ± 3.5e-05 M
  L-Phenylalanine + 6-Methyltetrahydropterin + O2 => L-Tyrosine + 6-Methyldihydropterin + H2O; rate law Michaelis-Menten; recombinant; pH 7, 25 °C; Km(6-Methyltetrahydropterin) 0.0001 ± 1.3e-05 M, Vmax 6.7 ± 0.3333 s^-1, concentration(L-Phenylalanine) 0.001 to 0.0015 M
Homo sapiens: phenylalanine 4-monooxygenase (EC 1.14.16.1), PAH (P00439). Source: Biochemical characterization of recombinant human phenylalanine hydroxylase produced in Escherichia coli (PMID 3546287).
  6-Methyltetrahydropterin + L-Phenylalanine + O2 => H2O + 6-Methyldihydropterin + L-Tyrosine; rate law Michaelis-Menten; recombinant; pH 6.8, 22 °C; concentration(L-Phenylalanine) 3e-05 to 0.002 M, Km(L-Phenylalanine) 0.0003 to 0.0004 M, concentration(6-Methyltetrahydropterin) 9e-05 M
  O2 + L-Phenylalanine + 6-Methyltetrahydropterin => H2O + 6-Methyldihydropterin + L-Tyrosine; tissue liver; rate law Michaelis-Menten; pH 6.8, 22 °C; concentration(6-Methyltetrahydropterin) 9e-05 M, concentration(L-Phenylalanine) 0.0001 to 0.002 M, Km(L-Phenylalanine) 0.0003 to 0.0004 M
  6-Methyltetrahydropterin + L-Phenylalanine + O2 => H2O + 6-Methyldihydropterin + L-Tyrosine; rate law Michaelis-Menten; recombinant; pH 6.8, 22 °C; Km(6-Methyltetrahydropterin) 1e-05 to 1.5e-05 M, concentration(L-Phenylalanine) 0.0003 M, concentration(6-Methyltetrahydropterin) 3.33e-06 to 5e-05 M
  O2 + 6-Methyltetrahydropterin + L-Phenylalanine => H2O + L-Tyrosine + 6-Methyldihydropterin; tissue liver; rate law Michaelis-Menten; pH 6.8, 22 °C; Km(6-Methyltetrahydropterin) 1e-05 to 1.5e-05 M, concentration(6-Methyltetrahydropterin) 3.33e-06 to 5e-05 M, concentration(L-Phenylalanine) 0.0003 M
Homo sapiens: phenylalanine 4-monooxygenase (EC 1.14.16.1), PAH (P00439). Source: Expression of recombinant human phenylalanine hydroxylase as fusion protein in Escherichia coli circumvents proteolytic degradation by host cell proteases. Isolation and characterization of the wild-type enzyme (PMID 7887915).
  L-Phenylalanine + 6-Methyltetrahydropterin + O2 => H2O + 6-Methyldihydropterin + L-Tyrosine; tissue liver; recombinant; pH 7, 25 °C; concentration(L-Phenylalanine) 0 to 0.005 M, concentration(unknown compound) 0.02 to 0.8 mg/ml, Km(6-Methyltetrahydropterin) 7.3e-05 ± 3e-06 M, concentration(6-Methyltetrahydropterin) 0 to 0.0005 M, Km(L-Phenylalanine) 0.000504 ± 1.1e-05 M
  O2 + L-Phenylalanine + 6-Methyltetrahydropterin => 6-Methyldihydropterin + H2O + L-Tyrosine; tissue liver; recombinant; pH 7, 25 °C; Km(L-Phenylalanine) 0.000382 ± 1.5e-05 M, concentration(unknown compound) 0.02 to 0.8 mg/ml, Km(6-Methyltetrahydropterin) 8.8e-05 ± 3e-06 M, concentration(6-Methyltetrahydropterin) 0 to 0.0005 M, concentration(L-Phenylalanine) 0 to 0.005 M
Homo sapiens: phenylalanine 4-monooxygenase (EC 1.14.16.1), PAH (P00439). Source: Expression and characterization of the catalytic domain of human phenylalanine hydroxylase (PMID 9434741).
  6-Methyltetrahydropterin + L-Phenylalanine + O2 => L-Tyrosine + 6-Methyldihydropterin + H2O
  values for mutant PAHdelta116, pH 7.0, 25.0 °C: Km(L-Phenylalanine) 0.000145 M, Km(6-Methyltetrahydropterin) 8.5e-05 M
  values for wildtype, pH 7.0, 25.0 °C: Km(L-Phenylalanine) 0.000329 M, Km(6-Methyltetrahydropterin) 0.0001 M
Rattus norvegicus: phenylalanine 4-monooxygenase (EC 1.14.16.1).
  6-Methyltetrahydropterin + L-Phenylalanine + O2 => H2O + 6-Methyldihydropterin + L-Tyrosine; rate law Michaelis-Menten; recombinant; pH 6.7, 32 °C; kcat 1.6 ± 0.2 s^-1, Km(L-Phenylalanine) 0.0001 ± 1.5e-05 M, concentration(6-Methyltetrahydropterin) 0.00035 M, kcat/Km(L-Phenylalanine) 1.6e+04 ± 3167 M^-1 s^-1
  L-Phenylalanine + O2 + 6-Methyltetrahydropterin => H2O + 6-Methyldihydropterin + L-Tyrosine; rate law Michaelis-Menten; recombinant; pH 6.7, 32 °C; kcat/Km(L-Phenylalanine) 6.333e+04 ± 1.333e+04 M^-1 s^-1, concentration(6-Methyltetrahydropterin) 0.00035 M, Km(L-Phenylalanine) 0.000252 ± 5.4e-05 M, kcat 16 ± 0.6833 s^-1
  6-Methyltetrahydropterin + L-Phenylalanine + O2 => L-Tyrosine + 6-Methyldihydropterin + H2O; rate law Michaelis-Menten; pH 6.8, 25 °C; Vmax 3.733e-05 mol s^-1 g^-1, Km(6-Methyltetrahydropterin) 4.5e-05 M, concentration(L-Phenylalanine) 0.0002 M
Rattus norvegicus: phenylalanine 4-monooxygenase (EC 1.14.16.1), Pah (P04176).
  6-Methyltetrahydropterin + O2 + L-Phenylalanine => 6-Methyldihydropterin + H2O + L-Tyrosine; concentration(Enzyme) 3e-06 M, concentration(L-Phenylalanine) 0 to 0.1 M, concentration(6-Methyltetrahydropterin) 0.00025 M, kcat/Km(L-Phenylalanine) 0.028 ± 0.003 M^-1 s^-1
Rattus norvegicus: phenylalanine 4-monooxygenase (EC 1.14.16.1), Pah (P04176). Source: Insights into the catalytic mechanisms of phenylalanine and tryptophan hydroxylase from kinetic isotope effects on aromatic hydroxylation (PMID 16953590).
  6-Methyltetrahydropterin + L-Phenylalanine + O2 => 6-Methyldihydropterin + H2O + L-Tyrosine; rate law Michaelis-Menten; recombinant; pH 7, 25 °C; Km(L-Phenylalanine) 0.00012 ± 1.8e-05 M, kcat/Km(L-Phenylalanine) 7.167e+04 ± 1.167e+04 M^-1 s^-1, concentration(6-Methyltetrahydropterin) 0.0002 M, kcat 8.55 ± 0.3833 s^-1, concentration(L-Phenylalanine) 1e-05 to 0.0008 M
  L-Phenylalanine + O2 + 6-Methyltetrahydropterin => L-Tyrosine + H2O + 6-Methyldihydropterin; rate law Michaelis-Menten; recombinant; pH 7, 25 °C; concentration(L-Phenylalanine) 0.0005 M, Km(6-Methyltetrahydropterin) 8.3e-05 ± 9e-06 M
  6-Methyltetrahydropterin + O2 + L-Phenylalanine => H2O + L-Tyrosine + 6-Methyldihydropterin; rate law Michaelis-Menten; recombinant; pH 7, 25 °C; concentration(L-Phenylalanine) 1e-05 to 0.0008 M, concentration(6-Methyltetrahydropterin) 0.0002 M, concentration(unknown compound) 5e-08 to 1e-06 M, Km(L-Phenylalanine) 0.000127 ± 5.3e-05 M, kcat 7.85 ± 0.8333 s^-1
  L-Phenylalanine + O2 + 6-Methyltetrahydropterin => L-Tyrosine + 6-Methyldihydropterin + H2O; Km(L-Phenylalanine) 0.00042 ± 4.8e-05 M, concentration(6-Methyltetrahydropterin) 0.0002 M, kcat/Km(L-Phenylalanine) 716.7 ± 66.67 M^-1 s^-1, concentration(L-Phenylalanine) 1e-05 to 0.0008 M, kcat 0.3 ± 0.01667 s^-1
  O2 + L-Phenylalanine + 6-Methyltetrahydropterin => L-Tyrosine + H2O + 6-Methyldihydropterin; Km(6-Methyltetrahydropterin) 6.3e-05 ± 9e-06 M, concentration(L-Phenylalanine) 0.001 M
  O2 + L-Phenylalanine + 6-Methyltetrahydropterin => 6-Methyldihydropterin + L-Tyrosine + H2O; Km(L-Phenylalanine) 0.000625 ± 8.5e-05 M, concentration(6-Methyltetrahydropterin) 0.0002 M, concentration(L-Phenylalanine) 1e-05 to 0.002 M, kcat 1.117 ± 0.06667 s^-1, concentration(Enzyme) 5e-08 to 1e-06 M
Rattus norvegicus: phenylalanine 4-monooxygenase (EC 1.14.16.1), Pah (P04176). Source: The activation of rat liver phenylalanine hydroxylase by limited proteolysis, lysolecithin, and tocopherol phosphate. Changes in conformation and catalytic properties (PMID 6501308).
  6-Methyltetrahydropterin + L-Phenylalanine + O2 => H2O + L-Tyrosine + 6-Methyldihydropterin; tissue liver; rate law Michaelis-Menten; pH 6.8, 25 °C; Km(6-Methyltetrahydropterin) 8.7e-05 M, Vmax 3.733e-05 mol s^-1 g^-1, concentration(L-Phenylalanine) 0.0002 M
Rattus norvegicus: tyrosine 3-monooxygenase (EC 1.14.16.2), Th (P04177). Source: Mutation to phenylalanine of tyrosine 371 in tyrosine hydroxylase increases the affinity for phenylalanine (PMID 9819237).
  L-Phenylalanine + O2 + 6-Methyltetrahydropterin => H2O + L-Tyrosine + 6-Methyldihydropterin; rate law Michaelis-Menten; recombinant; pH 7.1, 30 °C; kcat 1.6 ± 0.2 s^-1, Km(L-Phenylalanine) 0.000109 ± 2e-05 M, concentration(6-Methyltetrahydropterin) 0.0004 M, kcat/Km(L-Phenylalanine) 1.75e+04 M^-1 s^-1
  O2 + 6-Methyltetrahydropterin + L-Phenylalanine => L-Tyrosine + 6-Methyldihydropterin + H2O; concentration(6-Methyltetrahydropterin) 0.0004 M, Km(L-Phenylalanine) 1e-05 ± 1.4e-06 M, kcat/Km(L-Phenylalanine) 1.433e+05 M^-1 s^-1, kcat 1.433 ± 0.05 s^-1
Rattus norvegicus: tryptophan 5-monooxygenase (EC 1.14.16.4), Tph2 (Q8CGU9), Tph1 (P09810). Source: Insights into the catalytic mechanisms of phenylalanine and tryptophan hydroxylase from kinetic isotope effects on aromatic hydroxylation (PMID 16953590).
  6-Methyltetrahydropterin + L-Phenylalanine + O2 => H2O + L-Tyrosine + 6-Methyldihydropterin; rate law Michaelis-Menten; recombinant; pH 7, 25 °C; concentration(6-Methyltetrahydropterin) 0.0002 M, kcat 2.117 ± 0.1 s^-1, concentration(L-Phenylalanine) 1e-05 to 0.0008 M
  L-Phenylalanine + 6-Methyltetrahydropterin + O2 => H2O + L-Tyrosine + 6-Methyldihydropterin; rate law Michaelis-Menten; recombinant; pH 7, 25 °C; concentration(unknown compound) 5e-08 to 1e-06 M, concentration(6-Methyltetrahydropterin) 0.0001 to 0.0002 M, kcat 2.183 ± 0.2333 s^-1, concentration(L-Phenylalanine) 1e-05 to 0.0008 M